CDH2 (Homo sapiens): relations recorded in Comparative Toxicogenomics Database
This database curates links between chemicals and genes. Its gene-to-gene pairs are inferred by rule, often only because both genes are linked to the same chemical, so the cited papers may not show a direct effect.

CDH2 controls expression of CTNNB1 [PMID 16580782].
CDH2 has its expression controlled by AHNAK; AHR [PMID 28284859]; AS3MT [PMID 37682722]; ATF3 [PMID 34364923]; CCN1 [PMID 37682722]; CLDN2 [PMID 37121296]; CTNNB1 [PMID 32112862]; CXCR4 [PMID 33617803]; DLGAP1-AS2 [PMID 33656867]; EIF4E; ESR2 [PMID 19059307]; FGD5-AS1 [PMID 34520751]; HIF1A; HMGA2 [PMID 25725129]; HOTAIR [PMID 25447409]; HSF1 [PMID 30309986]; HTRA1 [PMID 36861143]; IL6 [PMID 24004609, 31128153]; ITGB1 [PMID 32818624]; MEG3 [PMID 31003765]; MIR191 [PMID 29277653]; MIR30D [PMID 27481218]; MIR33B [PMID 25725129]; NEDD4L [PMID 35654123]; NOG [PMID 27188386].
CDH2 has its expression controlled by NOTCH1 [PMID 34048126]; PKM [PMID 28284859, 31003765]; S100A1; SEPTIN9; SHH [PMID 33070227]; SNAI1 [PMID 34233590]; SNAI2; TGFB1 [PMID 26701723, 30165855, 33617803, 35366062]; TLN1 [PMID 29108245]; VDR [PMID 26210580].
CDH2 is affected by (+)-Tetrandrine [PMID 30549224]; 1,1-bis(2-aminoethyl)-2-hydroxy-3-oxotriazane [PMID 16580782]; 17beta-estradiol [PMID 24997338, 27539251, 28844962, 30165855, 32145629, 32622090]; 2,3-dimethoxynaphthalene-1,4-dione [PMID 17547211]; 2,4-Dihydroxybenzophenone [PMID 27145024]; 2-(2-amino-3-methoxyphenyl)chromen-4-one [PMID 24997338, 27474067]; 3,3',4,4',5-pentachlorobiphenyl [PMID 28284859]; 3,3'-diindolylmethane [PMID 28844962]; 4,4'-sulfonyldiphenol [PMID 28808208]; 4-(N-nitrosomethylamino)-1-(3-pyridyl)butan-1-one [PMID 30236600]; 4-hydroxynon-2-enal [PMID 12419474]; 4-tert-octylphenol [PMID 27145024]; 5-aza-2'-deoxycytidine [PMID 16367923, 30125549]; 6-propyl-2-thiouracil [PMID 36942326]; 9,9-bis(4-hydroxyphenyl)fluorene [PMID 31327139]; 9-cis-retinoic acid [PMID 36805303]; Aroclor 1254 [PMID 27481218]; Arsenic [PMID 33124703, 36861143]; Arsenic Trioxide [PMID 29396848, 31003765]; CGP 52608 [PMID 28238834]; Copper [PMID 24690739]; DDT [PMID 24820114]; Delta(9)-tetrahydrocannabinol [PMID 29805589, 32049991]; Destruxin B [PMID 24434019]; Dictamnine [PMID 30266538, 34861243].
CDH2 is affected by LY294002 [PMID 24997338, 30609689]; Monobutylphthalate [PMID 26922907]; N-acetyl-L-cysteine [PMID 24820114, 28284859]; N-methyl-4-phenylpyridinium; Ophiopogonin D [PMID 32818624]; Piplartine [PMID 35085581]; Radon [PMID 32949624]; Resveratrol [PMID 22692956, 23992306]; S-(1,2-dichlorovinyl)-L-cysteine [PMID 35811015]; S-Adenosyl-L-methionine [PMID 37682722]; Salinomycin [PMID 30273566]; Shikonin [PMID 37268198]; Tungsten carbide [PMID 20105288]; U0126 [PMID 12710931, 16149052]; XAV939 [PMID 32112862]; [6]-Shogaol [PMID 36341865]; acadesine [PMID 36044967]; acrylonitrile [PMID 30236600]; all-trans-retinoic acid [PMID 16149052, 16211290, 31600526, 36805303]; amiodarone [PMID 26515726]; andrographolide [PMID 31128153, 35917943]; antimycin A [PMID 33512557]; antroquinonol [PMID 25656647]; arecoline [PMID 32441858]; aristolochic acid A [PMID 32898628, 33212167].
CDH2 is affected by arsenite(3-) [PMID 23974009, 24004609]; azithromycin [PMID 36581200]; azoxystrobin [PMID 33512557]; bafilomycin A1 [PMID 36044967]; benzo[a]pyrene [PMID 17690111, 27901495]; benzo[a]pyrene diol epoxide I [PMID 19150397]; berberine [PMID 26478571]; biochanin A [PMID 12111696]; bisphenol A [PMID 19497385, 19782717, 24532171, 24997338, 25181051, 26363213 and 14 more]; bisphenol F [PMID 28808208]; cadmium atom [PMID 32080757, 33040242]; cadmium dichloride [PMID 24532171, 27224422]; calcitriol [PMID 26210580]; cannabidiol [PMID 32049991]; capsaicin [PMID 36044967]; chrysin [PMID 30578657]; cisatracurium [PMID 33617803]; cisplatin [PMID 21618587, 27392435, 30871063]; cobalt atom [PMID 20105288]; cobalt dichloride [PMID 19320972, 20105288]; cordycepin [PMID 35186504, 35774120]; coumarin [PMID 32578917]; crocidolite asbestos [PMID 28056339, 29523930]; curcumin [PMID 34233590]; cyclosporin A [PMID 20106945, 22147139, 25562108].
CDH2 is affected by deguelin [PMID 22986522, 33512557]; delphinidin [PMID 29451351]; dexamethasone [PMID 25047013, 34464682]; dibenzo[a,l]pyrene [PMID 17690111]; dicrotophos [PMID 28302478]; dieckol [PMID 31291034]; dimethyl sulfoxide [PMID 35366062]; dioxygen [PMID 25351418, 30266538]; disodium selenite [PMID 18175754]; disulfiram [PMID 24690739]; dorsomorphin [PMID 27188386, 36044967]; doxorubicin [PMID 26701723, 29385562, 29803840, 35186504]; entinostat [PMID 26272509, 27188386]; estrogen [PMID 15473135]; ethyl trans-caffeate [PMID 24892518]; fenbendazole [PMID 35569513]; fenpyroximate [PMID 33512557]; fisetin [PMID 31606474]; flubendazole [PMID 30075109]; fludioxonil [PMID 27539251]; folic acid [PMID 25629700, 36354958]; formaldehyde [PMID 30236600]; fulvestrant [PMID 27145024, 27539251, 28284859, 28808208, 28844962]; genistein [PMID 16149052]; hydrogen peroxide [PMID 12419474].
CDH2 is affected by hydroxyflutamide [PMID 28163245]; indirubin [PMID 15056799]; isoorientin [PMID 34019859]; isoprene [PMID 30236600]; isovitexin 8-C-beta-glucoside [PMID 30609689]; jaspamide [PMID 20388789]; lapatinib [PMID 26643609]; lipopolysaccharide [PMID 35811015]; lithium chloride [PMID 23527032, 32112862]; loliolide [PMID 36707041]; luteolin [PMID 27474067]; mebendazole [PMID 30075109]; menadione [PMID 31238027]; methylmercury chloride [PMID 28001369]; monocrotaline [PMID 31734320, 36942326]; niclosamide [PMID 26643609]; novobiocin [PMID 11853877]; organotin compound [PMID 32525019]; oridonin [PMID 30243739]; ouabain [PMID 28795476]; palbociclib [PMID 22869556]; panobinostat [PMID 26272509, 27188386]; phenol red [PMID 31629898]; phenylmercury acetate [PMID 26272509, 27188386]; phorbol 13-acetate 12-myristate [PMID 25656647, 28108223].
CDH2 is affected by picoxystrobin [PMID 33512557]; polyphenol [PMID 31995279]; pyrimidifen [PMID 33512557]; pyrrolidine dithiocarbamate [PMID 36722465]; quercetin [PMID 15309432, 21632981, 22422628, 32530119, 33070227]; raloxifene hydrochloride [PMID 14699072, 16079270, 19059307]; ridaforolimus [PMID 32949624]; rofecoxib [PMID 17070997]; rotenone [PMID 33512557]; ruxolitinib [PMID 24820114]; silver molecular entity [PMID 29703973]; sodium arsenite [PMID 24816914, 27224422, 28336213, 29277653, 30191986, 30309986 and 2 more]; solasodine [PMID 37121296]; sorafenib [PMID 24434019]; tamoxifen [PMID 14699072, 19059307, 32530119]; taraxasterol [PMID 35128947]; tebufenpyrad [PMID 33512557]; temozolomide [PMID 31758290]; testosterone [PMID 28163245]; thalidomide [PMID 34520751]; thymoquinone [PMID 32112862, 35774120]; trichloroethene [PMID 34233590]; trichostatin A [PMID 24935251, 26272509, 27188386]; triclosan [PMID 28844962, 30510588]; triphenyl phosphate [PMID 35776891].
CDH2 is affected by ubiquinone-0 [PMID 36847822]; valproic acid [PMID 23179753, 24383497, 26272509, 27188386, 29154799]; wortmannin [PMID 28163245].
CDH2 is in a complex with RORA.